LrcB1, Peptidase Subunit (MITE MITE0000207; genpept XMN14539.1)

Auxiliary enzymes: LrcB2 (Peptidase Subunit); LrcC (Lassopeptide lactam synthetase)

Reaction 1: hydrolysis. N-terminal cleavage of leader peptide, resulting in immature intermediate core peptide.
  CSCC[C@H](N)C(=O)N[C@@H](CCCNC(=N)N)C(=O)N[C@@H](CCCCN)C(=O)N[C@H](C(=O)N[C@@H](CCC(N)=O)C(=O)N[C@H](C(=O)N[C@@H](C)C(=O)N1CCC[C@H]1C(=O)N[C@@H](CC(C)C)C(=O)N[C@@H](CCCCN)C(=O)N[C@@H](CO)C(=O)N[C@@H](Cc1ccc(O)cc1)C(=O)NCC(=O)N[C@@H](C)C(=O)N[C@@H](Cc1ccccc1)C(=O)N[C@@H](CC(C)C)C(=O)N[C@H](C(=O)N[C@H](C(=O)N[C@H](C(=O)N[C@@H](CC(C)C)C(=O)N[C@@H](CO)C(=O)N[C@@H](CCCCN)C(=O)N[C@@H](CCCCN)C(=O)N[C@@H](CO)C(=O)N[C@@H](CCCCN)C(=O)N1CCC[C@H]1C(=O)NCC(=O)N[C@@H](CC(=O)O)C(=O)NCC(=O)N[C@@H](CCCCN)C(=O)N[C@@H](Cc1ccccc1)C(=O)NCC(=O)N[C@@H](CCCNC(=N)N)C(=O)NCC(=O)N[C@H](C(=O)N[C@@H](CCCCN)C(=O)N[C@@H](CCCNC(=N)N)C(=O)NCC(=O)O)C(C)C)[C@@H](C)O)C(C)C)[C@@H](C)O)C(C)C)C(C)C => CC(C)[C@H](NC(=O)CNC(=O)[C@H](CCCNC(=N)N)NC(=O)CNC(=O)[C@H](Cc1ccccc1)NC(=O)[C@H](CCCCN)NC(=O)CNC(=O)[C@H](CC(=O)O)NC(=O)CNC(=O)[C@@H]1CCCN1C(=O)[C@H](CCCCN)NC(=O)[C@H](CO)NC(=O)[C@H](CCCCN)NC(=O)[C@H](CCCCN)NC(=O)[C@@H](N)CO)C(=O)N[C@@H](CCCCN)C(=O)N[C@@H](CCCNC(=N)N)C(=O)NCC(=O)O (Cleavage of the LrcA precursor peptide resulting in the intermediate core peptide before macrolactam formation.) [intermediate]
  reaction SMARTS: [#6:1]-[#16:2]-[#6:3]-[#6:4]-[#6@@:5](-[#6:7](-[#7:9]/[#6@:10](-[#6:18](-[#7:20]\[#6@:21](-[#6:27](-[#7:29]/[#6@@:30](-[#6:286](-[#6:288])-[#6:287])-[#6:31](-[#7:33]\[#6@:34](-[#6:40](-[#7:42]/[#6@@:43](-[#6:283](-[#6:285])-[#6:284])-[#6:44](-[#7:46]-[#6@:47](-[#6:49](-[#7:51]1-[#6@:55](/[#6:56](-[#7:58]\[#6@:59](-[#6:64](-[#7:66]/[#6@:67](-[#6:73](-[#7:75]\[#6@:76](-[#6:79](-[#7:81]\[#6@:82](-[#6:91](-[#7:93]-[#6:94]-[#6:95](-[#7:97]-[#6@:98](-[#6:100](-[#7:102]\[#6@:103](-[#6:111](-[#7:113]/[#6@:114](-[#6:119](-[#7:121]\[#6@@:122](-[#6@:280](-[#8:282])\[#6:281])-[#6:123](-[#7:125]/[#6@@:126](-[#6:277](-[#6:279])-[#6:278])-[#6:127](-[#7:129]\[#6@@:130](-[#6@:274](-[#8:276])\[#6:275])-[#6:131](-[#7:133]/[#6@:134](-[#6:139](-[#7:141]\[#6@:142](-[#6:145](-[#7:147]/[#6@:148](-[#6:154](-[#7:156]\[#6@:157](-[#6:163](-[#7:165]/[#6@:166](-[#6:169](-[#7:171]\[#6@:172](-[#6:178](-[#7:180]2-[#6@:184](\[#6:185](-[#7:187]-[#6:188]-[#6:189](-[#7:191]\[#6@:192](-[#6:197](-[#7:199]-[#6:200]-[#6:201](-[#7:203]\[#6@:204](-[#6:210](-[#7:212]/[#6@:213](-[#6:221](-[#7:223]-[#6:224]-[#6:225](-[#7:227]/[#6@:228](-[#6:236](-[#7:238]-[#6:239]-[#6:240](-[#7:242]/[#6@@:243](-[#6:271](-[#6:273])-[#6:272])-[#6:244](-[#7:246]\[#6@:247](-[#6:253](-[#7:255]/[#6@:256](-[#6:264](-[#7:266]-[#6:267]-[#6:268](-[#8:270])=[#8:269])=[#8:265])-[#6:257]-[#6:258]-[#6:259]-[#7:260]-[#6:261](-[#7:263])=[#7:262])=[#8:254])-[#6:248]-[#6:249]-[#6:250]-[#6:251]-[#7:252])=[#8:245])=[#8:241])=[#8:237])-[#6:229]-[#6:230]-[#6:231]-[#7:232]-[#6:233](-[#7:235])=[#7:234])=[#8:226])=[#8:222])-[#6:214]-[#6:215]3:[#6:220]:[#6:219]:[#6:218]:[#6:217]:[#6:216]:3)=[#8:211])-[#6:205]-[#6:206]-[#6:207]-[#6:208]-[#7:209])=[#8:202])=[#8:198])-[#6:193]-[#6:194](-[#8:196])=[#8:195])=[#8:190])=[#8:186])-[#6:183]-[#6:182]-[#6:181]-2)=[#8:179])-[#6:173]-[#6:174]-[#6:175]-[#6:176]-[#7:177])=[#8:170])-[#6:167]-[#8:168])=[#8:164])-[#6:158]-[#6:159]-[#6:160]-[#6:161]-[#7:162])=[#8:155])-[#6:149]-[#6:150]-[#6:151]-[#6:152]-[#7:153])=[#8:146])-[#6:143]-[#8:144])=[#8:140])-[#6:135]-[#6:136](-[#6:138])-[#6:137])=[#8:132])=[#8:128])=[#8:124])=[#8:120])-[#6:115]-[#6:116](-[#6:118])-[#6:117])=[#8:112])-[#6:104]-[#6:105]2:[#6:110]:[#6:109]:[#6:108]:[#6:107]:[#6:106]:2)=[#8:101])/[#6:99])=[#8:96])=[#8:92])-[#6:83]-[#6:84]2:[#6:90]:[#6:89]:[#6:87](-[#8:88]):[#6:86]:[#6:85]:2)=[#8:80])-[#6:77]-[#8:78])=[#8:74])-[#6:68]-[#6:69]-[#6:70]-[#6:71]-[#7:72])=[#8:65])-[#6:60]-[#6:61](-[#6:63])-[#6:62])=[#8:57])-[#6:54]-[#6:53]-[#6:52]-1)=[#8:50])\[#6:48])=[#8:45])=[#8:41])-[#6:35]-[#6:36]-[#6:37](=[#8:39])-[#7:38])=[#8:32])=[#8:28])-[#6:22]-[#6:23]-[#6:24]-[#6:25]-[#7:26])=[#8:19])-[#6:11]-[#6:12]-[#6:13]-[#7:14]-[#6:15](-[#7:17])=[#7:16])=[#8:8])/[#7:6]>>[#7:141]\[#6@:142](-[#6:145](-[#7:147]/[#6@:148](-[#6:154](-[#7:156]\[#6@:157](-[#6:163](-[#7:165]/[#6@:166](-[#6:169](-[#7:171]\[#6@:172](-[#6:178](-[#7:180]1-[#6@:184](\[#6:185](-[#7:187]-[#6:188]-[#6:189](-[#7:191]\[#6@:192](-[#6:197](-[#7:199]-[#6:200]-[#6:201](-[#7:203]\[#6@:204](-[#6:210](-[#7:212]/[#6@:213](-[#6:221](-[#7:223]-[#6:224]-[#6:225](-[#7:227]/[#6@:228](-[#6:236](-[#7:238]-[#6:239]-[#6:240](-[#7:242]/[#6@@:243](-[#6:271](-[#6:273])-[#6:272])-[#6:244](-[#7:246]\[#6@:247](-[#6:253](-[#7:255]/[#6@:256](-[#6:264](-[#7:266]-[#6:267]-[#6:268](-[#8:270])=[#8:269])=[#8:265])-[#6:257]-[#6:258]-[#6:259]-[#7:260]-[#6:261](-[#7:263])=[#7:262])=[#8:254])-[#6:248]-[#6:249]-[#6:250]-[#6:251]-[#7:252])=[#8:245])=[#8:241])=[#8:237])-[#6:229]-[#6:230]-[#6:231]-[#7:232]-[#6:233](-[#7:235])=[#7:234])=[#8:226])=[#8:222])-[#6:214]-[#6:215]2:[#6:216]:[#6:217]:[#6:218]:[#6:219]:[#6:220]:2)=[#8:211])-[#6:205]-[#6:206]-[#6:207]-[#6:208]-[#7:209])=[#8:202])=[#8:198])-[#6:193]-[#6:194](-[#8:196])=[#8:195])=[#8:190])=[#8:186])-[#6:183]-[#6:182]-[#6:181]-1)=[#8:179])-[#6:173]-[#6:174]-[#6:175]-[#6:176]-[#7:177])=[#8:170])-[#6:167]-[#8:168])=[#8:164])-[#6:158]-[#6:159]-[#6:160]-[#6:161]-[#7:162])=[#8:155])-[#6:149]-[#6:150]-[#6:151]-[#6:152]-[#7:153])=[#8:146])-[#6:143]-[#8:144]
  evidence: Heterologous expression; doi:10.1038/s41586-025-08723-7

References: doi:10.1038/s41586-025-08723-7